N-(2'-deoxyguanosin-8-yl)-3-aminobenzanthrone
Homo sapiens, Comparative Toxicogenomics Database, MeSH C000622103

Interactions in context:
- N-(2'-deoxyguanosin-8-yl)-3-aminobenzanthrone inhibits the reaction [POLK protein binds to 2'-deoxycytidine 5'-triphosphate] (PMID 31286773)

Effects on cell and tissue processes:
- N-(2'-deoxyguanosin-8-yl)-3-aminobenzanthrone results in increased DNA modification (PMID 31286773)
- N-(2'-deoxyguanosin-8-yl)-3-aminobenzanthrone inhibits the reaction [[POLK protein binds to 2'-deoxycytidine 5'-triphosphate] which results in increased DNA-templated DNA replication] (PMID 31286773)
- N-(2'-deoxyguanosin-8-yl)-3-aminobenzanthrone results in decreased DNA-templated DNA replication maintenance of fidelity (PMID 31286773)
